A drug

## Properties
- Formula: C13H15NO2
- Exact mass: 217.1103
- Mol weight: 217.26

## Efficacy
- Antipsychotic

Name of this drug: Fenimide (USAN/INN)
KEGG drug D02657

## Cross-references
- CAS: 60-45-7
- PubChem: 17396826
- LigandBox: D02657
- J-GLOBAL: J4.803H
